Pathway figure: lncRNAs regulate the progression of malignant brain tumors
Paper: Long Non-Coding RNAs in Malignant Human Brain Tumors: Driving Forces Behind Progression and Therapy. Dakun Pei, et al. Int J Mol Sci. 2025 Jan;26(2). PMC11766336, F2
Possible Homo sapiens genes, matched automatically to the figure's text: MIAT, LOXL1-AS1, LINC-ROR, MIR210HG, HULC, NEAT1, LINC00174, MYC, SAMMSON, AGAP2-AS1, GAS8-AS1, MALAT1

Caption: lncRNAs regulate the progression of malignant brain tumors. LncRNAs participate in the progression of malignant brain tumors through various mechanisms, including the maintenance of cancer stemness, rapid cell proliferation, migration, and invasion. (A) In cancer stem cells (CSCs), LOXL1-AS1, Miat, linc-RoR, and others regulate tumor stemness and self-renewal. (B) Under hypoxic conditions, LUCAT1, MIR210HG, and HULC promote the maintenance of stem cell properties and tumor formation by activating the HIF-1α pathway. (C) Various lncRNAs, including NEAT1, LINC00174, and AGAP2-AS1, are widely involved in the regulation of cell proliferation and migration. For example, lnc-HLX-2-7 enhances medulloblastoma proliferation by forming a positive feedback loop with MYC. SAMMSON blocks EMT and tumor progression by inhibiting the PI3K/Akt signaling pathway, and MIR31HG promotes glioblastoma proliferation by activating the Wnt/β-catenin signaling pathway
